One subsystem of iSFV_1184, a genome-scale metabolic model of Shigella flexneri 5 str. 8401: 4 reactions and 4 genes.

- 2 Glyoxylate + H+ => 2-Hydroxy-3-oxopropanoate + CO2 in the cytosol. Glyoxalate carboligase (EC 4.1.1.47), encoded by gcl. Rhea 10138, 10139; KEGG R00013; MetaNetX MNXR100303.
- Glyoxylate + H+ + NADH => Glycolate + NAD+ in the cytosol. Glycolate dehydrogenase (NAD) (EC 1.1.1.79, 1.1.1.26, 1.1.1.29), encoded by yiaE or ghrA. Rhea 18231, 18230; KEGG R00717; MetaNetX MNXR100331.
- Glyoxylate + H+ + NADPH => Glycolate + NADP+ in the cytosol. Glycolate dehydrogenase (NADP) (EC 1.1.1.79), encoded by ghrA or yiaE. Rhea 10995, 10994; KEGG R00465; MetaNetX MNXR100332.
- ATP + (R)-Glycerate => 3-Phospho-D-glycerate + ADP + H+ in the cytosol. Glycerate kinase (EC 2.7.1.31), encoded by yhaD. Rhea 23518, 23519; KEGG R01514; MetaNetX MNXR100328.

Subsystem: Glyoxylate Metabolism